Schematic diagram speculating the immunomodulatory mechanism by Lactobacillus zeae
Cell Signaling of Caenorhabditis elegans in Response to Enterotoxigenic Escherichia coli Infection and Lactobacillus zeae Protection. Mengzhou Zhou, et al. Front Immunol. 2018;9:1745. PMC6139356, F6

Schematic diagram speculating the immunomodulatory mechanism by Lactobacillus zeae. Pretreatment with L. zeae LB1 altered the production of antimicrobial peptides through the p38 mitogen-activated protein kinase (MAPK) and DAF/IGF pathways of cell signaling, therefore, changed the resistance of Caenorhabditis elegans to Enterotoxigenic Escherichia coli (ETEC) infection. The hypothesis was based on the data of both life-span assays and gene expression of various C. elegans mutants either pretreated or not treated with L. zeae LB1 before the ETEC infection. While dashed lines represent the cascades described in previous literatures, solid lines indicate the effects observed in the present study. ▾, Upregulation; ┴, downregulation. Dashed circle: potential functional sites in the cell signaling targeted by L. zeae LB1. ?, Indicating that the regulation could be direct or indirect. More specifically, the downregulation in the production of antimicrobial peptides could be controlled by dbl-1 or age-1 directly or through pmk-1 and sek-1 in the p38-MAPK pathway in the wild-type nematode (Figures C,D).

Automatic matches of the figure's words to Caenorhabditis elegans gene names (unchecked): age-1, dbl-1, nsy-1, sek-1, daf-16, pmk-1, lys-7, clec-60, clec-85, abf-3, spp-1, abf-2
